pyrimidine deoxyribonucleotide phosphorylation (MetaCyc pathway; reactions matched in BKMS-react)

1. ATP + thiamine phosphate = ADP + thiamine diphosphate
   enzyme: thymidine kinase (EC 2.7.1.21) [Homo sapiens TK1, TK2; Mus musculus Tk1, Tk2; Escherichia coli K-12 tdk; Arabidopsis thaliana TK1A, TK1B; Bacillus subtilis subsp. subtilis str. 168 tdk]; T2-induced deoxynucleotide kinase (EC 2.7.4.12); (deoxy)nucleoside-phosphate kinase (EC 2.7.4.13); thiamine-phosphate kinase (EC 2.7.4.16) [Escherichia coli K-12 thiL; Bacillus subtilis subsp. subtilis str. 168 thiL]; adenylate kinase (EC 2.7.4.3) [Homo sapiens AK1, AK2, AK5, AK6, AK7, AK8; Mus musculus Ak1, Ak2, Ak5, Ak6, Ak7, Ak8; Saccharomyces cerevisiae S288C ADK1, FAP7; Escherichia coli K-12 adk; Arabidopsis thaliana ADK, At5g47840, ADK2, ADK1, At5g35170, At2g39270, AAK6, At3g01820; Bacillus subtilis subsp. subtilis str. 168 adk]; nucleoside-phosphate kinase (EC 2.7.4.4) [Homo sapiens AK1, AK4, AK9; Mus musculus Ak1, Ak4, Ak9]; guanylate kinase (EC 2.7.4.8) [Homo sapiens GUK1; Mus musculus Guk1; Saccharomyces cerevisiae S288C GUK1; Escherichia coli K-12 gmk; Arabidopsis thaliana GK-1, GK-2, GK3; Bacillus subtilis subsp. subtilis str. 168 gmk]; dTMP kinase (EC 2.7.4.9) [Homo sapiens DTYMK; Mus musculus Dtymk; Saccharomyces cerevisiae S288C CDC8; Escherichia coli K-12 tmk; Arabidopsis thaliana ZEU1; Bacillus subtilis subsp. subtilis str. 168 tmk]
   note: natural substrates
   ids: KEGG R00617,R02094; MetaCyc DTMPKI-RXN,THI-P-KIN-RXN; SABIO-RK 1007,14622,91; BRENDA BR47844,BR48076
2. ATP + (d)CMP = ADP + (d)CDP
   enzyme: (deoxy)nucleoside-phosphate kinase (EC 2.7.4.13); UMP/CMP kinase (EC 2.7.4.14) [Homo sapiens CMPK2, CMPK1; Mus musculus Cmpk2, Cmpk1; Saccharomyces cerevisiae S288C URA6; Arabidopsis thaliana UMK1, UMK2, UMK3]; (d)CMP kinase (EC 2.7.4.25) [Escherichia coli K-12 cmk; Bacillus subtilis subsp. subtilis str. 168 cmk]; adenylate kinase (EC 2.7.4.3) [Homo sapiens AK1, AK2, AK5, AK6, AK7, AK8; Mus musculus Ak1, Ak2, Ak5, Ak6, Ak7, Ak8; Saccharomyces cerevisiae S288C ADK1, FAP7; Escherichia coli K-12 adk; Arabidopsis thaliana ADK, At5g47840, ADK2, ADK1, At5g35170, At2g39270, AAK6, At3g01820; Bacillus subtilis subsp. subtilis str. 168 adk]; dTMP kinase (EC 2.7.4.9) [Homo sapiens DTYMK; Mus musculus Dtymk; Saccharomyces cerevisiae S288C CDC8; Escherichia coli K-12 tmk; Arabidopsis thaliana ZEU1; Bacillus subtilis subsp. subtilis str. 168 tmk]
   note: natural substrates
   ids: KEGG R01665; MetaCyc RXN-7913; SABIO-RK 84; BRENDA BR49405
3. ATP + dCDP = ADP + dCTP
   enzyme: nucleoside-diphosphate kinase (EC 2.7.4.6) [Homo sapiens CMPK2, AK1, AK4, AK5, AK7, AK8, AK9, CMPK1, NME6, NME1, NME2, NME3; Mus musculus Cmpk2, Ak1, Ak4, Ak5, Ak7, Ak8, Ak9, Cmpk1, Nme6, Nme1, Nme2, Nme3; Saccharomyces cerevisiae S288C YNK1; Escherichia coli K-12 ndk; Arabidopsis thaliana NDK1, NDPK2, NDPK3, NDK4, At1g17410; Bacillus subtilis subsp. subtilis str. 168 ndk]
   note: natural substrates
   ids: KEGG R02326; MetaCyc DCDPKIN-RXN; SABIO-RK 422; BRENDA BS358245
4. ATP + dTDP = ADP + dTTP
   enzyme: nucleoside-diphosphate kinase (EC 2.7.4.6) [Homo sapiens CMPK2, AK1, AK4, AK5, AK7, AK8, AK9, CMPK1, NME6, NME1, NME2, NME3; Mus musculus Cmpk2, Ak1, Ak4, Ak5, Ak7, Ak8, Ak9, Cmpk1, Nme6, Nme1, Nme2, Nme3; Saccharomyces cerevisiae S288C YNK1; Escherichia coli K-12 ndk; Arabidopsis thaliana NDK1, NDPK2, NDPK3, NDK4, At1g17410; Bacillus subtilis subsp. subtilis str. 168 ndk]
   note: natural substrates
   ids: KEGG R02093; MetaCyc DTDPKIN-RXN; SABIO-RK 423; BRENDA BS358250
Gene names in square brackets are Swiss-Prot proteins with that EC number.